Recon3D: N-glycan synthesis
Organism: Homo sapiens
108 reactions and 36 genes.

reaction | equation | compartment | EC | gene rule | PMID
FT: Farnesyltranstransferase (Trans, Trans, Cis-Geranylgeranyl Diphosphate-Generating) | Isopentenyl Diphosphate + Farnesyl Diphosphate => Diphosphate + Trans,Trans,Cis-Geranylgeranyl Diphosphate | cytosol | 6.3.2.17 | - | -
GGT_L: Geranylgeranyltransferase (Liver) | 17.6 Isopentenyl Diphosphate + Trans,Trans,Cis-Geranylgeranyl Diphosphate => 17.6 Diphosphate + 0.1 Dehydrodolichol Diphosphate, Human Liver Homolog | cytosol | - | - | -
DEDOLP1_L: Dehydrodolichol Diphosphate Phosphatase (Liver) | H2O + 0.1 Dehydrodolichol Diphosphate, Human Liver Homolog => H+ + Orthophosphate + 0.1 Dehydrodolichol Phosphate, Human Liver Homolog | cytosol | - | - | 11425794
DEDOLP2_L: Dehydrodolichol Phosphate Phosphatase (Liver) | H2O + 0.1 Dehydrodolichol Phosphate, Human Liver Homolog => Orthophosphate + 0.1 Dehydrodolichol, Human Liver Homolog | cytosol | - | - | 11425794
DEDOLR_L: Dehydrodolichol Reductase (Liver) | H+ + NADPH + 0.1 Dehydrodolichol, Human Liver Homolog => NADP+ + 0.1 Dolichol, Human Liver Homolog | cytosol | - | - | 11425794
DOLICHOL_Lter: Dolichol Diffusion, Human (Liver) | 0.1 Dolichol, Human Liver Homolog [endoplasmic reticulum] <=> 0.1 Dolichol, Human Liver Homolog [cytosol] | several | - | - | -
DOLK_L: Dolichol Kinase, Human (Liver) | Cytidine-5'-Triphosphate + 0.1 Dolichol, Human Liver Homolog => H+ + Cytidine-5'-DIphosphate + 0.1 Dolichyl Phosphate | cytosol | 2.7.1.108 | - | -
DOLPMT_L: Dolichyl-Phosphate D-Mannosyltransferase (Liver) | Guanosine-Diphosphate-Alpha-D-Mannose + 0.1 Dolichyl Phosphate => GDP + 0.1 Dolichyl Phosphate D-Mannose, Human Liver Homolog | cytosol | 2.4.1.83 | (DPM3 and DPM2 and DPM1) or (DPM2 and DPM3 and DPM1) or (DPM2 and DPM3 and DPM1) or (DPM3 and DPM2 and DPM1) | 11420690
DOLMANP_Lter: Dolichol-Phosphate Mannose Flippase (Liver) | 0.1 Dolichyl Phosphate D-Mannose, Human Liver Homolog [cytosol] => 0.1 Dolichyl Phosphate D-Mannose, Human Liver Homolog [endoplasmic reticulum] | several | - | - | 12137737
DOLPMT1_Ler: Dolichyl-Phosphate-Mannose-Glycolipid Alpha-Mannosyltransferase (Liver) | 0.1 Dolichyl Phosphate D-Mannose, Human Liver Homolog + 0.1 (Alpha-D-Mannosyl)4-Beta-D-Mannosyl-Diacetylchitobiosyldiphosphodolichol, Human Liver Homolog => H+ + 0.1 Dolichyl Phosphate + 0.1 (Alpha-D-Mannosyl)5-Beta-D-Mannosyl-Diacetylchitobiosyldiphosphodolichol, Human Liver Homolog | endoplasmic reticulum | 2.4.1.130 | ALG3 or ALG3 or ALG3 or ALG3 | -
DOLP_Lter: Dolichol Phosphate Flippase (Liver) | 0.1 Dolichyl Phosphate [endoplasmic reticulum] => 0.1 Dolichyl Phosphate [cytosol] | several | - | - | 12137737
GLCNACPT_L: UDP-GlcNac:Dolichol-Phosphate GlcNac Phosphotransferase (Liver) | 0.1 Dolichyl Phosphate + Uridine-5'-Diphosphate-N-Acetyl-Alpha-D-Glucosamine => Uridine-5'-Monophosphate + 0.1 N-Acetyl-D-Glucosaminyldiphosphodolichol, Human Liver Homolog | cytosol | 2.7.8.15 | DPAGT1 or DPAGT1 | -
GLCNACT_L: UDP-GlcNac:N-Acetyl-D-Glucosaminyl Diphosphodolichol N-Acetyl-D-Glucosaminyltransferase (Liver) | Uridine-5'-Diphosphate-N-Acetyl-Alpha-D-Glucosamine + 0.1 N-Acetyl-D-Glucosaminyldiphosphodolichol, Human Liver Homolog => H+ + Uridine Diphosphate + 0.1 N,N-Diacetylchitobiosyldiphosphodolichol, Human Liver Homolog | cytosol | 2.4.1.141 | - | -
BDMT_L: GDPmannose:Chitobiosyldiphosphodolichol Beta-D-Mannosyltransferase (Liver) | 0.1 N,N-Diacetylchitobiosyldiphosphodolichol, Human Liver Homolog + Guanosine-Diphosphate-Alpha-D-Mannose => H+ + GDP + 0.1 Beta-D-Mannosyldiacetylchitobiosyldiphosphodolichol, Human Liver Homolog | cytosol | 2.4.1.142 | ALG1 | -
G13MT_L: Glycolipid 1, 3-Alpha-D-Mannosyltransferase (Liver) | Guanosine-Diphosphate-Alpha-D-Mannose + 0.1 Beta-D-Mannosyldiacetylchitobiosyldiphosphodolichol, Human Liver Homolog => H+ + GDP + 0.1 Alpha-D-Mannosyl-Beta-D-Mannosyl-Diacylchitobiosyldiphosphodolichol, Human Liver Homolog | cytosol | 2.4.1.132 | ALG2 or ALG2 | -
G16MT_L: Glycolipid 1, 6-Alpha-D-Mannosyltransferase (Liver) | Guanosine-Diphosphate-Alpha-D-Mannose + 0.1 Alpha-D-Mannosyl-Beta-D-Mannosyl-Diacylchitobiosyldiphosphodolichol, Human Liver Homolog => H+ + GDP + 0.1 (Alpha-D-Mannosyl)2-Beta-D-Mannosyl-Diacetylchitobiosyldiphosphodolichol, Human Liver Homolog | cytosol | 2.4.1.38 | - | -
G12MT1_L: Glycolipid 1, 2-Alpha-D-Mannosyltransferase (Liver) | Guanosine-Diphosphate-Alpha-D-Mannose + 0.1 (Alpha-D-Mannosyl)2-Beta-D-Mannosyl-Diacetylchitobiosyldiphosphodolichol, Human Liver Homolog => H+ + GDP + 0.1 (Alpha-D-Mannosyl)3-Beta-D-Mannosyl-Diacetylchitodiphosphodolichol, Human Liver Homolog | cytosol | 2.4.1.131 | - | -
G12MT2_L: Glycolipid 1, 2-Alpha-D-Mannosyltransferase (Liver) | Guanosine-Diphosphate-Alpha-D-Mannose + 0.1 (Alpha-D-Mannosyl)3-Beta-D-Mannosyl-Diacetylchitodiphosphodolichol, Human Liver Homolog => H+ + GDP + 0.1 (Alpha-D-Mannosyl)4-Beta-D-Mannosyl-Diacetylchitobiosyldiphosphodolichol, Human Liver Homolog | cytosol | 2.4.1.131 | - | -
M4MPDOL_Lter: Transport of (Alpha-D-Mannosyl)4-Beta-D-Mannosyl-Diacetylchitobiosyldiphosphodolicho Flippase | (Alpha-D-Mannosyl)4-Beta-D-Mannosyl-Diacetylchitobiosyldiphosphodolichol, Human Liver Homolog [cytosol] => (Alpha-D-Mannosyl)4-Beta-D-Mannosyl-Diacetylchitobiosyldiphosphodolichol, Human Liver Homolog [endoplasmic reticulum] | several | - | - | -
UDPDOLPT_L: UDPglucose:Dolichyl-Phosphate Beta-D-Glucosyltransferase (Liver) | 0.1 Dolichyl Phosphate + Uridine-5'-Diphosphate-Glucose => Uridine Diphosphate + 0.1 Dolichyl Beta-D-Glucosyl Phosphate, Human Liver Homolog | cytosol | 2.4.1.117 | ALG5 | 8280060
DOLGLCP_Lter: Dolichyl Beta-D-Glucosyl Phosphate Flippase (Liver) | 0.1 Dolichyl Beta-D-Glucosyl Phosphate, Human Liver Homolog [cytosol] => 0.1 Dolichyl Beta-D-Glucosyl Phosphate, Human Liver Homolog [endoplasmic reticulum] | several | - | - | 12137737
DOLGPP_Ler: Dolichyl-Beta-D-Glucosyl-Phosphate Dolichylphosphohydrolase (Liver) | H2O + 0.1 Dolichyl Beta-D-Glucosyl Phosphate, Human Liver Homolog => H+ + 0.1 Dolichyl Phosphate + D-Glucose | endoplasmic reticulum | 3.1.4.48 | - | 12137737
DOLPH_Ler: Dolichol-Phosphate Phosphohydrolase, Human (Liver) | H2O + 0.1 Dolichyl Phosphate => Orthophosphate + 0.1 Dolichol, Human Liver Homolog | endoplasmic reticulum | 3.1.3.51 | - | 11425794
DOLPGT1_Ler: Dolichyl-Phosphate-Glucose-Glycolipid Alpha-Glucosyltransferase (Liver) | 0.1 Dolichyl Beta-D-Glucosyl Phosphate, Human Liver Homolog + 0.1 (Alpha-D-Mannosyl)8-Beta-D-Mannosyl-Diacetylchitobiosyldiphosphodolichol, Human Liver Homolog => H+ + 0.1 Dolichyl Phosphate + 0.1 Alpha-D-Glucosyl-(Alpha-D-Mannosyl)8-Beta-D-Mannosyl-Diacetylchitobiosyldiphosphodolichol, Human Liver Homolog | endoplasmic reticulum | 2.7.1.108 | ALG6 | -
DOLPGT2_Ler: Dolichyl-Phosphate-Glucose-Glycolipid Alpha-Glucosyltransferase (Liver) | 0.1 Dolichyl Beta-D-Glucosyl Phosphate, Human Liver Homolog + 0.1 Alpha-D-Glucosyl-(Alpha-D-Mannosyl)8-Beta-D-Mannosyl-Diacetylchitobiosyldiphosphodolichol, Human Liver Homolog => H+ + 0.1 Dolichyl Phosphate + 0.1 (Alpha-D-Glucosyl)2-(Alpha-D-Mannosyl)8-Beta-D-Mannosyl-Diacetylchitobiosyldiphosphodolichol, Human Liver Homolog | endoplasmic reticulum | - | ALG8 or ALG8 or ALG8 | -
DOLPGT3_Ler: Dolichyl-Phosphate-Glucose-Glycolipid Alpha-Glucosyltransferase (Liver) | 0.1 Dolichyl Beta-D-Glucosyl Phosphate, Human Liver Homolog + 0.1 (Alpha-D-Glucosyl)2-(Alpha-D-Mannosyl)8-Beta-D-Mannosyl-Diacetylchitobiosyldiphosphodolichol, Human Liver Homolog => H+ + 0.1 Dolichyl Phosphate + 0.1 (Alpha-D-Glucosyl)3-(Alpha-D-Mannosyl)8-Beta-D-Mannosyl-Diacetylchitobiosyldiphosphodolichol, Human Liver Homolog | endoplasmic reticulum | - | ALG10 | -
DOLASNT_Ler: Dolichyl-Diphosphooligosaccharide:Protein-L-Asparagine Oligopolysaccharidotransferase (Liver) | Protein Asparagine + 0.1 (Alpha-D-Glucosyl)3-(Alpha-D-Mannosyl)8-Beta-D-Mannosyl-Diacetylchitobiosyldiphosphodolichol, Human Liver Homolog => H+ + 0.1 Dolichol Diphosphate, Human Liver Homolog + (Alpha-D-Glucosyl)3-(Alpha-D-Mannosyl)8-Beta-D-Mannosyl-Diacetylchitobiosyl-L-Asparagine (Protein) | endoplasmic reticulum | 2.4.1.119 | RPN2 and DDOST and RPN1 and DAD1 | -
DOLDPP_Ler: Dolichyl-Diphosphate Phosphohydrolase, Human (Liver) | H2O + 0.1 Dolichol Diphosphate, Human Liver Homolog => H+ + 0.1 Dolichyl Phosphate + Orthophosphate | endoplasmic reticulum | 3.6.1.43 | DOLPP1 | 12137737
G3M8MASNterg: Transport of (Alpha-D-Glucosyl)3-(Alpha-D-Mannosyl)8-Beta-D-Mannosyl-Diacetylchitobiosyl-L-Asparagine (Protein), Endoplasmic Reticulum to Golgi Apparatus | (Alpha-D-Glucosyl)3-(Alpha-D-Mannosyl)8-Beta-D-Mannosyl-Diacetylchitobiosyl-L-Asparagine (Protein) [endoplasmic reticulum] => (Alpha-D-Glucosyl)3-(Alpha-D-Mannosyl)8-Beta-D-Mannosyl-Diacetylchitobiosyl-L-Asparagine (Protein) [Golgi apparatus] | several | - | - | 11007802
ENMAN3g: Endomannosidase (Glc3Man-Producing), Golgi Apparatus | H2O + (Alpha-D-Glucosyl)3-(Alpha-D-Mannosyl)8-Beta-D-Mannosyl-Diacetylchitobiosyl-L-Asparagine (Protein) => (Alpha-D-Mannosyl)7-Beta-D-Mannosyl-Diacetylchitobiosyl-L-Asparagine, Isoform A (Protein) + Glucose-1,2-(2)[Glucose-1,3]-Mannose Oligosaccharide | Golgi apparatus | 3.2.1.96 | - | 11007802, 12770767
MM7Ag: Mannosyl-Oligosaccharide 1, 2-Alpha-Mannosidase, Golgi Apparatus | H2O + (Alpha-D-Mannosyl)7-Beta-D-Mannosyl-Diacetylchitobiosyl-L-Asparagine, Isoform A (Protein) => D-Mannose + (Alpha-D-Mannosyl)6-Beta-D-Mannosyl-Diacetylchitobiosyl-L-Asparagine (Protein) | Golgi apparatus | 3.2.1.113 | MAN1C1 | 10915796
MM6ag: Mannosyl-Oligosaccharide 1, 2-Alpha-Mannosidase, Golgi Apparatus | H2O + (Alpha-D-Mannosyl)6-Beta-D-Mannosyl-Diacetylchitobiosyl-L-Asparagine (Protein) => D-Mannose + (Alpha-D-Mannosyl)5-Beta-D-Mannosyl-Diacetylchitobiosyl-L-Asparagine (Protein) | Golgi apparatus | 3.2.1.113 | MAN1C1 | 10915796
MM5ag: Mannosyl-Oligosaccharide 1, 2-Alpha-Mannosidase, Golgi Apparatus | H2O + (Alpha-D-Mannosyl)5-Beta-D-Mannosyl-Diacetylchitobiosyl-L-Asparagine (Protein) => D-Mannose + (Alpha-D-Mannosyl)4-Beta-D-Mannosyl-Diacetylchitobiosyl-L-Asparagine (Protein) | Golgi apparatus | 3.2.1.113 | MAN1A1 or MAN1C1 or MAN1A2 | 10915796, 9592125
M13N2Tg: Alpha-1, 3-Mannosyl-Glycoprotein 2-Beta-N-Acetylglucosaminyltransferase | Uridine-5'-Diphosphate-N-Acetyl-Alpha-D-Glucosamine + (Alpha-D-Mannosyl)4-Beta-D-Mannosyl-Diacetylchitobiosyl-L-Asparagine (Protein) => H+ + Uridine Diphosphate + (N-Acetyl-D-Glucosaminyl-(Alpha-D-Mannosyl)4-Beta-D-Mannosyl-Diacetylchitobiosyl)-L-Asparagine (Protein) | Golgi apparatus | 2.4.1.101 | MGAT1 | 12621063
M1316Mg: Mannosyl-Oligosaccharide 1, 3-1, 6-Alpha-Mannosidase | 2 H2O + (N-Acetyl-D-Glucosaminyl-(Alpha-D-Mannosyl)4-Beta-D-Mannosyl-Diacetylchitobiosyl)-L-Asparagine (Protein) => 2 D-Mannose + (N-Acetyl-D-Glucosaminyl-(Alpha-D-Mannosyl)2-Beta-D-Mannosyl-Diacetylchitobiosyl)-L-Asparagine (Protein) | Golgi apparatus | 3.2.1.114 | MAN2A1 or MAN2A2 | 8524845
M16NTg: Alpha-1, 6-Mannosyl-Glycoprotein 2-Beta-N-Acetylglucosaminyltransferase | Uridine-5'-Diphosphate-N-Acetyl-Alpha-D-Glucosamine + (N-Acetyl-D-Glucosaminyl-(Alpha-D-Mannosyl)2-Beta-D-Mannosyl-Diacetylchitobiosyl)-L-Asparagine (Protein) => H+ + Uridine Diphosphate + ((N-Acetyl-D-Glucosaminyl)2-(Alpha-D-Mannosyl)2-Beta-D-Mannosyl-Diacetylchitobiosyl)-L-Asparagine (Protein) | Golgi apparatus | 2.4.1.143 | MGAT2 | 12621063
F6Tg: Glycoprotein 6-Alpha-L-Fucosyltransferase | Guanosine-5'-Diphosphate-L-Fucose + ((N-Acetyl-D-Glucosaminyl)2-(Alpha-D-Mannosyl)2-Beta-D-Mannosyl-Diacetylchitobiosyl)-L-Asparagine (Protein) => H+ + GDP + N4-{N-Acetyl-Beta-D-Glucosaminyl-(1,2)-Alpha-D-Mannosyl-(1,3)-[N-Acetyl-Beta-D-Glucosaminyl-(1,2)-Alpha-D-Mannosyl-(1,6)]-Beta-D-Mannosyl-(1,4)-N-Acetyl-Beta-D-Glucosaminyl-(1,4)-[Alpha-L-Fucosyl-(1,6)]-N-Acetyl-Beta-D-Glucosaminyl}Asparagine | Golgi apparatus | 2.4.1.68 | FUT8 or FUT8 or FUT8 or FUT8 or FUT8 | 14514715
G14Tg: Beta-N-Acetylglucosaminylglycopeptide Beta-1, 4-Galactosyltransferase | 2 Uridine-5'-Diphosphate-D-Galactose + N4-{N-Acetyl-Beta-D-Glucosaminyl-(1,2)-Alpha-D-Mannosyl-(1,3)-[N-Acetyl-Beta-D-Glucosaminyl-(1,2)-Alpha-D-Mannosyl-(1,6)]-Beta-D-Mannosyl-(1,4)-N-Acetyl-Beta-D-Glucosaminyl-(1,4)-[Alpha-L-Fucosyl-(1,6)]-N-Acetyl-Beta-D-Glucosaminyl}Asparagine => 2 H+ + 2 Uridine Diphosphate + {[Galactosyl-(1,4)-N-Acetyl-Glucosaminyl-(1,2)-Mannosyl-(1,3)-],[N-Acetyl-Glucosaminyl-(1,2)-Mannosyl-(1,6)-]Mannosyl-(1,4)-N-Acetyl-Glucosaminyl-(1,4)-[Fucosyl-(1,6)]-N-Acetyl-Glucosaminyl}Asparagine | Golgi apparatus | 2.4.1.38 | B4GALT5 or B4GALT1 or B4GALT2 or B4GALT3 or B4GALT2 | 9597550
S26Tg: Beta-Galactoside Alpha-2, 6-Sialyltransferase | 2 Cytidine-5'-Monophosphate-N-Acetyl-Beta-Neuraminate + {[Galactosyl-(1,4)-N-Acetyl-Glucosaminyl-(1,2)-Mannosyl-(1,3)-],[N-Acetyl-Glucosaminyl-(1,2)-Mannosyl-(1,6)-]Mannosyl-(1,4)-N-Acetyl-Glucosaminyl-(1,4)-[Fucosyl-(1,6)]-N-Acetyl-Glucosaminyl}Asparagine => 2 H+ + 2 Cytidine 5'-Monophosphate + Pa6 | Golgi apparatus | 2.4.99.1 | ST6GAL1 or ST6GAL1 or ST6GAL1 | 8027041
M13N4Tg: Alpha-1, 3-Mannosyl-Glycoprotein 4-Beta-N-Acetylglucosaminyltransferase | Uridine-5'-Diphosphate-N-Acetyl-Alpha-D-Glucosamine + ((N-Acetyl-D-Glucosaminyl)2-(Alpha-D-Mannosyl)2-Beta-D-Mannosyl-Diacetylchitobiosyl)-L-Asparagine (Protein) => H+ + Uridine Diphosphate + ((N-Acetyl-D-Glucosaminyl)3-(Alpha-D-Mannosyl)2-Beta-D-Mannosyl-Diacetylchitobiosyl)-L-Asparagine (Protein) | Golgi apparatus | 2.4.1.145 | MGAT4A or MGAT4B or MGAT4B | 10024668, 10372966
M16N6Tg: Alpha-1, 6-Mannosyl-Glycoprotein 6-Beta-N-Acetylglucosaminyltransferase | Uridine-5'-Diphosphate-N-Acetyl-Alpha-D-Glucosamine + ((N-Acetyl-D-Glucosaminyl)3-(Alpha-D-Mannosyl)2-Beta-D-Mannosyl-Diacetylchitobiosyl)-L-Asparagine (Protein) => H+ + Uridine Diphosphate + ((N-Acetyl-D-Glucosaminyl)4-(Alpha-D-Mannosyl)2-Beta-D-Mannosyl-Diacetylchitobiosyl)-L-Asparagine (Protein) | Golgi apparatus | 2.4.1.155 | MGAT5 | -
M16N4Tg: Alpha-1, 6-Mannosyl-Glycoprotein 4-Beta-N-Acetylglucosaminyltransferase | Uridine-5'-Diphosphate-N-Acetyl-Alpha-D-Glucosamine + ((N-Acetyl-D-Glucosaminyl)4-(Alpha-D-Mannosyl)2-Beta-D-Mannosyl-Diacetylchitobiosyl)-L-Asparagine (Protein) => H+ + Uridine Diphosphate + ((N-Acetyl-D-Glucosaminyl)5-(Alpha-D-Mannosyl)2-Beta-D-Mannosyl-Diacetylchitobiosyl)-L-Asparagine (Protein) | Golgi apparatus | 2.4.1.201 | - | -
M14NTg: Beta-1, 4-Mannosyl-Glycoprotein 4-Beta-N-Acetylglucosaminyltransferase | Uridine-5'-Diphosphate-N-Acetyl-Alpha-D-Glucosamine + ((N-Acetyl-D-Glucosaminyl)2-(Alpha-D-Mannosyl)2-Beta-D-Mannosyl-Diacetylchitobiosyl)-L-Asparagine (Protein) => H+ + Uridine Diphosphate + N-Acetyl-Beta-D-Glucosaminyl-1,2-Alpha-D-Mannosyl-1,3-(N-Acetyl-Beta-D-Glucosaminyl-1,2-Alpha-D-Mannosyl-1,6)-(N-Acetyl-Beta-D-Glucosaminyl-1,4)-Beta-D-Mannosyl-1,4-N-Acetyl-Beta-D-Glucosaminyl-R | Golgi apparatus | 2.4.1.144 | MGAT3 | -
MM7Cag: Mannosyl-Oligosaccharide 1, 2-Alpha-Mannosidase, Golgi Apparatus | H2O + (Alpha-D-Mannosyl)7-Beta-D-Mannosyl-Diacetylchitobiosyl-L-Asparagine, Isoform A (Protein) => (Alpha-D-Mannosyl)6-Beta-D-Mannosyl-Diacetylchitobiosyl-L-Asparagine (Protein) + D-Mannose | Golgi apparatus | 3.2.1.113 | MAN1A1 or MAN1C1 or MAN1A2 | 10915796, 9592125
MM6bg: Mannosyl-Oligosaccharide 1, 2-Alpha-Mannosidase, Golgi Apparatus | H2O + (Alpha-D-Mannosyl)6-Beta-D-Mannosyl-Diacetylchitobiosyl-L-Asparagine (Protein) => D-Mannose + (Alpha-D-Mannosyl)5-Beta-D-Mannosyl-Diacetylchitobiosyl-L-Asparagine (Protein) | Golgi apparatus | 3.2.1.113 | MAN1A1 or MAN1C1 or MAN1A2 | 10915796, 9592125
MG1er: Mannosyl-Oligosaccharide Glucosidase, Endoplasmic Reticulum | H2O + (Alpha-D-Glucosyl)3-(Alpha-D-Mannosyl)8-Beta-D-Mannosyl-Diacetylchitobiosyl-L-Asparagine (Protein) => D-Glucose + (Alpha-D-Glucosyl)2-(Alpha-D-Mannosyl)8-Beta-D-Mannosyl-Diacetylchitobiosyl-L-Asparagine (Protein) | endoplasmic reticulum | 3.2.1.106 | MOGS | -
G2M8MASNterg: Transport of (Alpha-D-Glucosyl)2-(Alpha-D-Mannosyl)8-Beta-D-Mannosyl-Diacetylchitobiosyl-L-Asparagine (Protein), Endoplasmic Reticulum to Golgi Apparatus | (Alpha-D-Glucosyl)2-(Alpha-D-Mannosyl)8-Beta-D-Mannosyl-Diacetylchitobiosyl-L-Asparagine (Protein) [endoplasmic reticulum] => (Alpha-D-Glucosyl)2-(Alpha-D-Mannosyl)8-Beta-D-Mannosyl-Diacetylchitobiosyl-L-Asparagine (Protein) [Golgi apparatus] | several | - | - | -
ENMAN2g: Endomannosidase (Glc2Man-Producing), Golgi Apparatus | H2O + (Alpha-D-Glucosyl)2-(Alpha-D-Mannosyl)8-Beta-D-Mannosyl-Diacetylchitobiosyl-L-Asparagine (Protein) => (Alpha-D-Mannosyl)7-Beta-D-Mannosyl-Diacetylchitobiosyl-L-Asparagine, Isoform A (Protein) + (2)[Glucose-1,3]-Mannose Oligosaccharide | Golgi apparatus | 3.2.1.96 | - | 11007802, 12770767
MG2er: Mannosyl-Oligosaccharide Glucosidase, Endoplasmic Reticulum | H2O + (Alpha-D-Glucosyl)2-(Alpha-D-Mannosyl)8-Beta-D-Mannosyl-Diacetylchitobiosyl-L-Asparagine (Protein) => D-Glucose + (Alpha-D-Glucosyl)-(Alpha-D-Mannosyl)8-Beta-D-Mannosyl-Diacetylchitobiosyl-L-Asparagine (Protein) | endoplasmic reticulum | - | - | -
G1M8MASNterg: Transport of (Alpha-D-Glucosyl)-(Alpha-D-Mannosyl)8-Beta-D-Mannosyl-Diacetylchitobiosyl-L-Asparagine (Protein), Endoplasmic Reticulum to Golgi Apparatus | (Alpha-D-Glucosyl)-(Alpha-D-Mannosyl)8-Beta-D-Mannosyl-Diacetylchitobiosyl-L-Asparagine (Protein) [endoplasmic reticulum] => (Alpha-D-Glucosyl)-(Alpha-D-Mannosyl)8-Beta-D-Mannosyl-Diacetylchitobiosyl-L-Asparagine (Protein) [Golgi apparatus] | several | - | - | -
ENMAN1g: Endomannosidase (Glc1Man-Producing), Golgi Apparatus | H2O + (Alpha-D-Glucosyl)-(Alpha-D-Mannosyl)8-Beta-D-Mannosyl-Diacetylchitobiosyl-L-Asparagine (Protein) => Glucose-1,3-Mannose Oligosaccharide + (Alpha-D-Mannosyl)7-Beta-D-Mannosyl-Diacetylchitobiosyl-L-Asparagine, Isoform A (Protein) | Golgi apparatus | - | - | 11007802, 12770767
MAN1_7Ber: Mannosidase I, Endoplasmic Reticulum (G1M7Masnb-Producing) | H2O + (Alpha-D-Glucosyl)-(Alpha-D-Mannosyl)8-Beta-D-Mannosyl-Diacetylchitobiosyl-L-Asparagine (Protein) => Glucosyl-(Alpha-D-Mannosyl)7-Beta-D-Mannosyl-Diacetylchitobiosyl-L-Asparagine, Isoform B (Protein) + D-Mannose | endoplasmic reticulum | - | MAN1B1 | 10409699, 11935292
G1M7MASNBterg: Transport of Glucosyl-(Alpha-D-Mannosyl)7-Beta-D-Mannosyl-Diacetylchitobiosyl-L-Asparagine, Isoform C (Protein), Endoplasmic Reticulum to Golgi Apparatus | Glucosyl-(Alpha-D-Mannosyl)7-Beta-D-Mannosyl-Diacetylchitobiosyl-L-Asparagine, Isoform B (Protein) [endoplasmic reticulum] => Glucosyl-(Alpha-D-Mannosyl)7-Beta-D-Mannosyl-Diacetylchitobiosyl-L-Asparagine, Isoform B (Protein) [Golgi apparatus] | several | - | - | 11007802
ENMAN5g: Endomannosidase (M6Masnb2-Producing), Golgi Apparatus | H2O + Glucosyl-(Alpha-D-Mannosyl)7-Beta-D-Mannosyl-Diacetylchitobiosyl-L-Asparagine, Isoform B (Protein) => Glucose-1,3-Mannose Oligosaccharide + (Alpha-D-Mannosyl)6-Beta-D-Mannosyl-Diacetylchitobiosyl-L-Asparagine (Protein) | Golgi apparatus | 3.2.1.96 | - | -
MM6B1bg: Mannosyl-Oligosaccharide 1, 2-Alpha-Mannosidase, Golgi Apparatus | H2O + (Alpha-D-Mannosyl)6-Beta-D-Mannosyl-Diacetylchitobiosyl-L-Asparagine (Protein) => (Alpha-D-Mannosyl)5-Beta-D-Mannosyl-Diacetylchitobiosyl-L-Asparagine (Protein) + D-Mannose | Golgi apparatus | 3.2.1.113 | MAN1A2 or MAN1C1 or MAN1A1 | 10915796, 9592125
MM5bg: Mannosyl-Oligosaccharide 1, 2-Alpha-Mannosidase, Golgi Apparatus | H2O + (Alpha-D-Mannosyl)5-Beta-D-Mannosyl-Diacetylchitobiosyl-L-Asparagine (Protein) => D-Mannose + (Alpha-D-Mannosyl)4-Beta-D-Mannosyl-Diacetylchitobiosyl-L-Asparagine (Protein) | Golgi apparatus | 3.2.1.113 | MAN1A1 or MAN1C1 or MAN1A2 | 10915796, 9592125
MM6B2g: Mannosyl-Oligosaccharide 1, 2-Alpha-Mannosidase, Golgi Apparatus | H2O + (Alpha-D-Mannosyl)6-Beta-D-Mannosyl-Diacetylchitobiosyl-L-Asparagine (Protein) => D-Mannose + (Alpha-D-Mannosyl)5-Beta-D-Mannosyl-Diacetylchitobiosyl-L-Asparagine (Protein) | Golgi apparatus | 3.2.1.113 | MAN1A1 or MAN1C1 or MAN1A2 | 10915796, 9592125
MM5cg: Mannosyl-Oligosaccharide 1, 2-Alpha-Mannosidase, Golgi Apparatus | H2O + (Alpha-D-Mannosyl)5-Beta-D-Mannosyl-Diacetylchitobiosyl-L-Asparagine (Protein) => D-Mannose + (Alpha-D-Mannosyl)4-Beta-D-Mannosyl-Diacetylchitobiosyl-L-Asparagine (Protein) | Golgi apparatus | 3.2.1.113 | MAN1A1 or MAN1C1 or MAN1A2 | 10915796, 9592125
MAN2_6B1er: Mannosidase Ii, Endoplasmic Reticulum (G1M6Masnb1-Producing) | H2O + Glucosyl-(Alpha-D-Mannosyl)7-Beta-D-Mannosyl-Diacetylchitobiosyl-L-Asparagine, Isoform B (Protein) => Glucosyl-(Alpha-D-Mannosyl)6-Beta-D-Mannosyl-Diacetylchitobiosyl-L-Asparagine (Protein) + D-Mannose | endoplasmic reticulum | 1.2.1.5 | - | 11007802, 11935292
G1M6MASNB1terg: Transport of Glucosyl-(Alpha-D-Mannosyl)6-Beta-D-Mannosyl-Diacetylchitobiosyl-L-Asparagine (Protein), Endoplasmic Reticulum to Golgi Apparatus | Glucosyl-(Alpha-D-Mannosyl)6-Beta-D-Mannosyl-Diacetylchitobiosyl-L-Asparagine (Protein) [endoplasmic reticulum] => Glucosyl-(Alpha-D-Mannosyl)6-Beta-D-Mannosyl-Diacetylchitobiosyl-L-Asparagine (Protein) [Golgi apparatus] | several | - | - | 11007802
ENMAN6g: Endomannosidase (M5Masnb1-Producing), Golgi Apparatus | H2O + Glucosyl-(Alpha-D-Mannosyl)6-Beta-D-Mannosyl-Diacetylchitobiosyl-L-Asparagine (Protein) => Glucose-1,3-Mannose Oligosaccharide + (Alpha-D-Mannosyl)5-Beta-D-Mannosyl-Diacetylchitobiosyl-L-Asparagine (Protein) | Golgi apparatus | 3.2.1.96 | - | -
MAN2_7Cer: Mannosidase Ii, Endoplasmic Reticulum (G1M7Masnc-Producing) | H2O + (Alpha-D-Glucosyl)-(Alpha-D-Mannosyl)8-Beta-D-Mannosyl-Diacetylchitobiosyl-L-Asparagine (Protein) => Glucosyl-(Alpha-D-Mannosyl)7-Beta-D-Mannosyl-Diacetylchitobiosyl-L-Asparagine, Isoform C (Protein) + D-Mannose | endoplasmic reticulum | 1.2.1.5 | - | 11007802, 11935292
G1M7MASNCterg: Transport of Glucosyl-(Alpha-D-Mannosyl)7-Beta-D-Mannosyl-Diacetylchitobiosyl-L-Asparagine, Isoform C (Protein), Endoplasmic Reticulum to Golgi Apparatus | Glucosyl-(Alpha-D-Mannosyl)7-Beta-D-Mannosyl-Diacetylchitobiosyl-L-Asparagine, Isoform C (Protein) [endoplasmic reticulum] => Glucosyl-(Alpha-D-Mannosyl)7-Beta-D-Mannosyl-Diacetylchitobiosyl-L-Asparagine, Isoform C (Protein) [Golgi apparatus] | several | - | - | 11007802
ENMAN4g: Endomannosidase (M6Masnc-Producing), Golgi Apparatus | H2O + Glucosyl-(Alpha-D-Mannosyl)7-Beta-D-Mannosyl-Diacetylchitobiosyl-L-Asparagine, Isoform C (Protein) => Glucose-1,3-Mannose Oligosaccharide + (Alpha-D-Mannosyl)6-Beta-D-Mannosyl-Diacetylchitobiosyl-L-Asparagine (Protein) | Golgi apparatus | 3.2.1.96 | - | 11007802
MAN1_6B1er: Mannosidase I, Endoplasmic Reticulum (G1M6Masnb1-Producing) | H2O + Glucosyl-(Alpha-D-Mannosyl)7-Beta-D-Mannosyl-Diacetylchitobiosyl-L-Asparagine, Isoform C (Protein) => Glucosyl-(Alpha-D-Mannosyl)6-Beta-D-Mannosyl-Diacetylchitobiosyl-L-Asparagine (Protein) + D-Mannose | endoplasmic reticulum | - | MAN1B1 | 10409699, 11007802, 11935292
MG3er: Mannosyl-Oligosaccharide Glucosidase, Endoplasmic Reticulum | H2O + (Alpha-D-Glucosyl)-(Alpha-D-Mannosyl)8-Beta-D-Mannosyl-Diacetylchitobiosyl-L-Asparagine (Protein) => D-Glucose + (Alpha-D-Mannosyl)8-Beta-D-Mannosyl-Diacetylchitobiosyl-L-Asparagine (Protein) | endoplasmic reticulum | - | - | -
M8MASNterg: Transport of (Alpha-D-Mannosyl)8-Beta-D-Mannosyl-Diacetylchitobiosyl-L-Asparagine (Protein), Endoplasmic Reticulum to Golgi Apparatus | (Alpha-D-Mannosyl)8-Beta-D-Mannosyl-Diacetylchitobiosyl-L-Asparagine (Protein) [endoplasmic reticulum] => (Alpha-D-Mannosyl)8-Beta-D-Mannosyl-Diacetylchitobiosyl-L-Asparagine (Protein) [Golgi apparatus] | several | - | - | 11007802
MM8Ag: Mannosyl-Oligosaccharide 1, 2-Alpha-Mannosidase, Golgi Apparatus | H2O + (Alpha-D-Mannosyl)8-Beta-D-Mannosyl-Diacetylchitobiosyl-L-Asparagine (Protein) => (Alpha-D-Mannosyl)7-Beta-D-Mannosyl-Diacetylchitobiosyl-L-Asparagine, Isoform A (Protein) + D-Mannose | Golgi apparatus | 3.2.1.113 | MAN1A1 or MAN1C1 or MAN1A2 | 10915796, 9592125
MM8Cg: Mannosyl-Oligosaccharide 1, 2-Alpha-Mannosidase, Golgi Apparatus | H2O + (Alpha-D-Mannosyl)8-Beta-D-Mannosyl-Diacetylchitobiosyl-L-Asparagine (Protein) => D-Mannose + (Alpha-D-Mannosyl)7-Beta-D-Mannosyl-Diacetylchitobiosyl-L-Asparagine, Isoform C (Protein) | Golgi apparatus | 3.2.1.113 | MAN1C1 or MAN1A2 or MAN1A1 | 10915796, 9592125
MM7Cbg: Mannosyl-Oligosaccharide 1, 2-Alpha-Mannosidase, Golgi Apparatus | H2O + (Alpha-D-Mannosyl)7-Beta-D-Mannosyl-Diacetylchitobiosyl-L-Asparagine, Isoform C (Protein) => (Alpha-D-Mannosyl)6-Beta-D-Mannosyl-Diacetylchitobiosyl-L-Asparagine (Protein) + D-Mannose | Golgi apparatus | 3.2.1.113 | MAN1C1 or MAN1A2 or MAN1A1 | 10915796, 9592125
MM8Ber: Mannosyl-Oligosaccharide 1, 2-Alpha-Mannosidase, Endoplasmic Reticulum | H2O + (Alpha-D-Mannosyl)8-Beta-D-Mannosyl-Diacetylchitobiosyl-L-Asparagine (Protein) => (Alpha-D-Mannosyl)7-Beta-D-Mannosyl-Diacetylchitobiosyl-L-Asparagine, Isoform B (Protein) + D-Mannose | endoplasmic reticulum | 3.2.1.113 | MAN1B1 | 10409699, 9592125
M7MASNBterg: Transport of (Alpha-D-Mannosyl)7-Beta-D-Mannosyl-Diacetylchitobiosyl-L-Asparagine, Isoform B (Protein), Endoplasmic Reticulum to Golgi Apparatus | (Alpha-D-Mannosyl)7-Beta-D-Mannosyl-Diacetylchitobiosyl-L-Asparagine, Isoform B (Protein) [endoplasmic reticulum] => (Alpha-D-Mannosyl)7-Beta-D-Mannosyl-Diacetylchitobiosyl-L-Asparagine, Isoform B (Protein) [Golgi apparatus] | several | - | - | -
MM7B1g: Mannosyl-Oligosaccharide 1, 2-Alpha-Mannosidase, Golgi Apparatus | H2O + (Alpha-D-Mannosyl)7-Beta-D-Mannosyl-Diacetylchitobiosyl-L-Asparagine, Isoform B (Protein) => D-Mannose + (Alpha-D-Mannosyl)6-Beta-D-Mannosyl-Diacetylchitobiosyl-L-Asparagine (Protein) | Golgi apparatus | 3.2.1.113 | MAN1C1 or MAN1A2 or MAN1A1 | 10915796, 9592125
MM6B1ag: Mannosyl-Oligosaccharide 1, 2-Alpha-Mannosidase, Golgi Apparatus | H2O + (Alpha-D-Mannosyl)6-Beta-D-Mannosyl-Diacetylchitobiosyl-L-Asparagine (Protein) => (Alpha-D-Mannosyl)5-Beta-D-Mannosyl-Diacetylchitobiosyl-L-Asparagine (Protein) + D-Mannose | Golgi apparatus | 3.2.1.113 | MAN1C1 or MAN1A2 or MAN1A1 | 10915796, 9592125
MM7B2g: Mannosyl-Oligosaccharide 1, 2-Alpha-Mannosidase, Golgi Apparatus | H2O + (Alpha-D-Mannosyl)7-Beta-D-Mannosyl-Diacetylchitobiosyl-L-Asparagine, Isoform B (Protein) => (Alpha-D-Mannosyl)6-Beta-D-Mannosyl-Diacetylchitobiosyl-L-Asparagine (Protein) + D-Mannose | Golgi apparatus | 3.2.1.113 | MAN1A1 or MAN1C1 or MAN1A2 | 10915796, 9592125
DOLPMT2_Ler: Dolichyl-Phosphate-Mannose-Glycolipid Alpha-Mannosyltransferase (Liver) | 0.1 Dolichyl Phosphate D-Mannose, Human Liver Homolog + 0.1 (Alpha-D-Mannosyl)5-Beta-D-Mannosyl-Diacetylchitobiosyldiphosphodolichol, Human Liver Homolog => H+ + 0.1 Dolichyl Phosphate + 0.1 (Alpha-D-Mannosyl)6-Beta-D-Mannosyl-Diacetylchitobiosyldiphosphodolichol, Human Liver Homolog | endoplasmic reticulum | 2.4.1.130 | - | -
DOLPMT3_Ler: Dolichyl-Phosphate-Mannose-Glycolipid Alpha-Mannosyltransferase (Liver) | 0.1 Dolichyl Phosphate D-Mannose, Human Liver Homolog + 0.1 (Alpha-D-Mannosyl)6-Beta-D-Mannosyl-Diacetylchitobiosyldiphosphodolichol, Human Liver Homolog => H+ + 0.1 Dolichyl Phosphate + 0.1 (Alpha-D-Mannosyl)7-Beta-D-Mannosyl-Diacetylchitobiosyldiphosphodolichol, Human Liver Homolog | endoplasmic reticulum | 2.4.1.130 | ALG12 | -
DOLPMT4_Ler: Dolichyl-Phosphate-Mannose-Glycolipid Alpha-Mannosyltransferase (Liver) | 0.1 Dolichyl Phosphate D-Mannose, Human Liver Homolog + 0.1 (Alpha-D-Mannosyl)7-Beta-D-Mannosyl-Diacetylchitobiosyldiphosphodolichol, Human Liver Homolog => H+ + 0.1 Dolichyl Phosphate + 0.1 (Alpha-D-Mannosyl)8-Beta-D-Mannosyl-Diacetylchitobiosyldiphosphodolichol, Human Liver Homolog | endoplasmic reticulum | - | - | -
GGT_U: Geranylgeranyltransferase (Uterus) | 16.5 Isopentenyl Diphosphate + Trans,Trans,Cis-Geranylgeranyl Diphosphate => 16.5 Diphosphate + 0.1 Dehydrodolichol Diphosphate, Human Uterine Homolog | cytosol | - | - | -
DEDOLP1_U: Dehydrodolichol Diphosphate Phosphatase (Uterus) | H2O + 0.1 Dehydrodolichol Diphosphate, Human Uterine Homolog => H+ + Orthophosphate + 0.1 Dehydrodolichol Phosphate, Human Uterine Homolog | cytosol | 4.1.2.14 | - | 11425794
DEDOLP2_U: Dehydrodolichol Phosphate Phosphatase (Uterus) | H2O + 0.1 Dehydrodolichol Phosphate, Human Uterine Homolog => Orthophosphate + 0.1 Dehydrodolichol, Human Uterine Homolog | cytosol | - | - | 11425794
DEDOLR_U: Dehydrodolichol Reductase (Uterus) | H+ + NADPH + 0.1 Dehydrodolichol, Human Uterine Homolog => NADP+ + 0.1 Dolichol, Human Uterine Homolog | cytosol | - | - | 11425794
DOLICHOL_Uter: Dolichol Diffusion, Human (Uterus) | 0.1 Dolichol, Human Uterine Homolog [endoplasmic reticulum] <=> 0.1 Dolichol, Human Uterine Homolog [cytosol] | several | - | - | -
DOLK_U: Dolichol Kinase, Human (Uterus) | Cytidine-5'-Triphosphate + 0.1 Dolichol, Human Uterine Homolog => H+ + Cytidine-5'-DIphosphate + 0.1 Dolichyl Phosphate | cytosol | 2.7.1.108 | - | -
DOLPMT_U: Dolichyl-Phosphate D-Mannosyltransferase (Uterus) | Guanosine-Diphosphate-Alpha-D-Mannose + 0.1 Dolichyl Phosphate => GDP + 0.1 Dolichyl Phosphate D-Mannose, Human Uterine Homolog | cytosol | 2.4.1.83 | (DPM3 and DPM2 and DPM1) or (DPM2 and DPM3 and DPM1) or (DPM2 and DPM3 and DPM1) or (DPM3 and DPM2 and DPM1) | 11420690
DOLMANP_Uter: Dolichol-Phosphate Mannose Flippase (Uterus) | 0.1 Dolichyl Phosphate D-Mannose, Human Uterine Homolog [cytosol] => 0.1 Dolichyl Phosphate D-Mannose, Human Uterine Homolog [endoplasmic reticulum] | several | - | - | 12137737
DOLPMT1_Uer: Dolichyl-Phosphate-Mannose-Glycolipid Alpha-Mannosyltransferase (Uterus) | 0.1 Dolichyl Phosphate D-Mannose, Human Uterine Homolog + 0.1 (Alpha-D-Mannosyl)4-Beta-D-Mannosyl-Diacetylchitobiosyldiphosphodolichol, Human Uterine Homolog => H+ + 0.1 Dolichyl Phosphate + 0.1 (Alpha-D-Mannosyl)5-Beta-D-Mannosyl-Diacetylchitobiosyldiphosphodolichol, Human Uterine Homolog | endoplasmic reticulum | 2.4.1.130 | ALG3 or ALG3 or ALG3 or ALG3 | -
DOLP_Uter: Dolichol Phosphate Flippase (Uterus) | 0.1 Dolichyl Phosphate [endoplasmic reticulum] => 0.1 Dolichyl Phosphate [cytosol] | several | - | - | 12137737
GLCNACPT_U: UDP-GlcNac:Dolichol-Phosphate GlcNac Phosphotransferase (Uterus) | 0.1 Dolichyl Phosphate + Uridine-5'-Diphosphate-N-Acetyl-Alpha-D-Glucosamine => Uridine-5'-Monophosphate + 0.1 N-Acetyl-D-Glucosaminyldiphosphodolichol, Human Uterine Homolog | cytosol | 2.7.8.15 | DPAGT1 or DPAGT1 | -
GLCNACT_U: UDP-GlcNac:N-Acetyl-D-Glucosaminyl Diphosphodolichol N-Acetyl-D-Glucosaminyltransferase (Uterus) | Uridine-5'-Diphosphate-N-Acetyl-Alpha-D-Glucosamine + 0.1 N-Acetyl-D-Glucosaminyldiphosphodolichol, Human Uterine Homolog => H+ + Uridine Diphosphate + 0.1 N,N-Diacetylchitobiosyldiphosphodolichol, Human Uterine Homolog | cytosol | 2.4.1.141 | - | -
BDMT_U: GDPmannose:Chitobiosyldiphosphodolichol Beta-D-Mannosyltransferase (Uterus) | Guanosine-Diphosphate-Alpha-D-Mannose + 0.1 N,N-Diacetylchitobiosyldiphosphodolichol, Human Uterine Homolog => H+ + GDP + 0.1 Beta-D-Mannosyldiacetylchitobiosyldiphosphodolichol, Human Uterine Homolog | cytosol | 2.4.1.142 | ALG1 | -
G13MT_U: Glycolipid 1, 3-Alpha-D-Mannosyltransferase (Uterus) | Guanosine-Diphosphate-Alpha-D-Mannose + 0.1 Beta-D-Mannosyldiacetylchitobiosyldiphosphodolichol, Human Uterine Homolog => H+ + GDP + 0.1 Alpha-D-Mannosyl-Beta-D-Mannosyl-Diacylchitobiosyldiphosphodolichol, Human Uterine Homolog | cytosol | 2.4.1.132 | ALG2 or ALG2 | -
G16MT_U: Glycolipid 1, 6-Alpha-D-Mannosyltransferase (Uterus) | Guanosine-Diphosphate-Alpha-D-Mannose + 0.1 Alpha-D-Mannosyl-Beta-D-Mannosyl-Diacylchitobiosyldiphosphodolichol, Human Uterine Homolog => H+ + GDP + 0.1 (Alpha-D-Mannosyl)2-Beta-D-Mannosyl-Diacetylchitobiosyldiphosphodolichol, Human Uterine Homolog | cytosol | 2.4.1.38 | - | -
G12MT1_U: Glycolipid 1, 2-Alpha-D-Mannosyltransferase (Uterus) | Guanosine-Diphosphate-Alpha-D-Mannose + 0.1 (Alpha-D-Mannosyl)2-Beta-D-Mannosyl-Diacetylchitobiosyldiphosphodolichol, Human Uterine Homolog => H+ + GDP + 0.1 (Alpha-D-Mannosyl)3-Beta-D-Mannosyl-Diacetylchitodiphosphodolichol, Human Uterine Homolog | cytosol | 2.4.1.131 | - | -
G12MT2_U: Glycolipid 1, 2-Alpha-D-Mannosyltransferase (Uterus) | Guanosine-Diphosphate-Alpha-D-Mannose + 0.1 (Alpha-D-Mannosyl)3-Beta-D-Mannosyl-Diacetylchitodiphosphodolichol, Human Uterine Homolog => H+ + GDP + 0.1 (Alpha-D-Mannosyl)4-Beta-D-Mannosyl-Diacetylchitobiosyldiphosphodolichol, Human Uterine Homolog | cytosol | 2.4.1.131 | - | -
M4MPDOL_Uter: Transport of (Alpha-D-Mannosyl)4-Beta-D-Mannosyl-Diacetylchitobiosyldiphosphodolichol Flippase | (Alpha-D-Mannosyl)4-Beta-D-Mannosyl-Diacetylchitobiosyldiphosphodolichol, Human Uterine Homolog [cytosol] => (Alpha-D-Mannosyl)4-Beta-D-Mannosyl-Diacetylchitobiosyldiphosphodolichol, Human Uterine Homolog [endoplasmic reticulum] | several | - | - | -
UDPDOLPT_U: UDPglucose:Dolichyl-Phosphate Beta-D-Glucosyltransferase (Uterus) | 0.1 Dolichyl Phosphate + Uridine-5'-Diphosphate-Glucose => Uridine Diphosphate + 0.1 Dolichyl Beta-D-Glucosyl Phosphate, Human Uterine Homolog | cytosol | 2.4.1.117 | ALG5 | 10359825, 8280060
DOLGLCP_Uter: Dolichyl Beta-D-Glucosyl Phosphate Flippase (Uterus) | 0.1 Dolichyl Beta-D-Glucosyl Phosphate, Human Uterine Homolog [cytosol] => 0.1 Dolichyl Beta-D-Glucosyl Phosphate, Human Uterine Homolog [endoplasmic reticulum] | several | - | - | 12137737
DOLGPP_Uer: Dolichyl-Beta-D-Glucosyl-Phosphate Dolichylphosphohydrolase (Uterus) | H2O + 0.1 Dolichyl Beta-D-Glucosyl Phosphate, Human Uterine Homolog => H+ + 0.1 Dolichyl Phosphate + D-Glucose | endoplasmic reticulum | 3.1.4.48 | - | 12137737
DOLPH_Uer: Dolichol-Phosphate Phosphohydrolase, Human (Uterus) | H2O + 0.1 Dolichyl Phosphate => Orthophosphate + 0.1 Dolichol, Human Uterine Homolog | endoplasmic reticulum | 3.1.3.51 | - | 11425794
DOLPGT1_Uer: Dolichyl-Phosphate-Glucose-Glycolipid Alpha-Glucosyltransferase (Uterus) | 0.1 Dolichyl Beta-D-Glucosyl Phosphate, Human Uterine Homolog + 0.1 (Alpha-D-Mannosyl)8-Beta-D-Mannosyl-Diacetylchitobiosyldiphosphodolichol, Human Uterine Homolog => H+ + 0.1 Dolichyl Phosphate + 0.1 Alpha-D-Glucosyl-(Alpha-D-Mannosyl)8-Beta-D-Mannosyl-Diacetylchitobiosyldiphosphodolichol, Human Uterine Homolog | endoplasmic reticulum | 2.7.1.108 | ALG6 | 10359825
DOLPGT2_Uer: Dolichyl-Phosphate-Glucose-Glycolipid Alpha-Glucosyltransferase (Uterus) | 0.1 Dolichyl Beta-D-Glucosyl Phosphate, Human Uterine Homolog + 0.1 Alpha-D-Glucosyl-(Alpha-D-Mannosyl)8-Beta-D-Mannosyl-Diacetylchitobiosyldiphosphodolichol, Human Uterine Homolog => H+ + 0.1 Dolichyl Phosphate + 0.1 (Alpha-D-Glucosyl)2-(Alpha-D-Mannosyl)8-Beta-D-Mannosyl-Diacetylchitobiosyldiphosphodolichol, Human Uterine Homolog | endoplasmic reticulum | - | ALG8 or ALG8 or ALG8 | -
DOLPGT3_Uer: Dolichyl-Phosphate-Glucose-Glycolipid Alpha-Glucosyltransferase (Uterus) | 0.1 Dolichyl Beta-D-Glucosyl Phosphate, Human Uterine Homolog + 0.1 (Alpha-D-Glucosyl)2-(Alpha-D-Mannosyl)8-Beta-D-Mannosyl-Diacetylchitobiosyldiphosphodolichol, Human Uterine Homolog => H+ + 0.1 Dolichyl Phosphate + 0.1 (Alpha-D-Glucosyl)3-(Alpha-D-Mannosyl)8-Beta-D-Mannosyl-Diacetylchitobiosyldiphosphodolichol, Human Uterine Homolog | endoplasmic reticulum | - | ALG10 | -
DOLASNT_Uer: Dolichyl-Diphosphooligosaccharide:Protein-L-Asparagine Oligopolysaccharidotransferase (Uterus) | Protein Asparagine + 0.1 (Alpha-D-Glucosyl)3-(Alpha-D-Mannosyl)8-Beta-D-Mannosyl-Diacetylchitobiosyldiphosphodolichol, Human Uterine Homolog => H+ + (Alpha-D-Glucosyl)3-(Alpha-D-Mannosyl)8-Beta-D-Mannosyl-Diacetylchitobiosyl-L-Asparagine (Protein) + 0.1 Dolichol Diphosphate, Human Uterine Homolog | endoplasmic reticulum | 2.4.1.119 | RPN2 and DDOST and RPN1 and DAD1 | 8413235, 9367678
DOLDPP_Uer: Dolichyl-Diphosphate Phosphohydrolase, Human (Uterus) | H2O + 0.1 Dolichol Diphosphate, Human Uterine Homolog => H+ + 0.1 Dolichyl Phosphate + Orthophosphate | endoplasmic reticulum | 3.6.1.43 | DOLPP1 | 12137737
DOLPMT2_Uer: Dolichyl-Phosphate-Mannose-Glycolipid Alpha-Mannosyltransferase (Uterus) | 0.1 Dolichyl Phosphate D-Mannose, Human Uterine Homolog + 0.1 (Alpha-D-Mannosyl)5-Beta-D-Mannosyl-Diacetylchitobiosyldiphosphodolichol, Human Uterine Homolog => H+ + 0.1 Dolichyl Phosphate + 0.1 (Alpha-D-Mannosyl)6-Beta-D-Mannosyl-Diacetylchitobiosyldiphosphodolichol, Human Uterine Homolog | endoplasmic reticulum | 2.4.1.130 | - | -
DOLPMT3_Uer: Dolichyl-Phosphate-Mannose-Glycolipid Alpha-Mannosyltransferase (Uterus) | 0.1 Dolichyl Phosphate D-Mannose, Human Uterine Homolog + 0.1 (Alpha-D-Mannosyl)6-Beta-D-Mannosyl-Diacetylchitobiosyldiphosphodolichol, Human Uterine Homolog => H+ + 0.1 Dolichyl Phosphate + 0.1 (Alpha-D-Mannosyl)7-Beta-D-Mannosyl-Diacetylchitobiosyldiphosphodolichol, Human Uterine Homolog | endoplasmic reticulum | 2.4.1.130 | ALG12 | -
DOLPMT4_Uer: Dolichyl-Phosphate-Mannose-Glycolipid Alpha-Mannosyltransferase (Uterus) | 0.1 Dolichyl Phosphate D-Mannose, Human Uterine Homolog + 0.1 (Alpha-D-Mannosyl)7-Beta-D-Mannosyl-Diacetylchitobiosyldiphosphodolichol, Human Uterine Homolog => H+ + 0.1 Dolichyl Phosphate + 0.1 (Alpha-D-Mannosyl)8-Beta-D-Mannosyl-Diacetylchitobiosyldiphosphodolichol, Human Uterine Homolog | endoplasmic reticulum | - | - | -

Genes: ALG1, RPN2, DDOST, RPN1, DAD1, DOLPP1, ALG6, ALG8, ALG10, DPM3, DPM2, DPM1, ALG3, ALG12, FUT8, ALG2, B4GALT5, B4GALT1, B4GALT2, B4GALT3, DPAGT1, MAN2A1, MAN2A2, MGAT1, MGAT4A, MGAT4B, MGAT3, MGAT5, MGAT2, MAN1B1, MOGS, MAN1A1, MAN1C1, MAN1A2, ST6GAL1, ALG5